RHEA:80295: 7,8-epoxymelianol = isomeliandiol

Left side:
- 7,8-epoxymelianol: CHEBI:231452; formula C30H48O5, charge 0; SMILES CC1(C)O[C@H]1[C@H]1C[C@@H]([C@@H]2CC[C@]3(C)[C@@]45O[C@@H]4C[C@H]4C(C)(C)[C@@H](O)CC[C@]4(C)[C@H]5CC[C@@]23C)C(O)O1
Right side:
- isomeliandiol: CHEBI:231453; formula C30H48O5, charge 0; SMILES CC1(C)O[C@H]1[C@H]1C[C@@H]([C@@H]2CC=C3[C@]4(C)[C@H](O)C[C@H]5C(C)(C)[C@@H](O)CC[C@]5(C)[C@H]4CC[C@]32C)C(O)O1
Reaction SMILES (left to right): [H][C@]12CC[C@]3(C)[C@](C)(CC[C@@]3([H])[C@@H]3C[C@H]([C@@H]4OC4(C)C)OC3O)[C@]13O[C@@H]3C[C@@]1([H])C(C)(C)[C@@H](O)CC[C@]21C>>[H][C@]12CC[C@]3(C)C(=CC[C@@]3([H])[C@@H]3C[C@H]([C@@H]4OC4(C)C)OC3O)[C@]1(C)[C@H](O)C[C@@]1([H])C(C)(C)[C@@H](O)CC[C@]21C
Status: approved, chemically balanced.

Enzymes curated in Swiss-Prot (3 proteins, 3 organisms):
- Ailanthus altissima (Tree-of-heaven) (Toxicodendron altissimum): ISM1, Isomeliandiol synthase ISM1 (A0A9Y1LNE1; physiological direction left-to-right; experimental; PMID:36821810)
- Citrus sinensis (Sweet orange) (Citrus aurantium var. sinensis): MOI2, Isomeliandiol synthase MOI2 (A0A067E3D8; physiological direction left-to-right; experimental; PMID:36701471)
- Melia azedarach (Chinaberry tree): MOI2, Isomeliandiol synthase MOI2 (P0DXH1; physiological direction left-to-right; experimental; PMID:36701471)

Literature: PMID:36821810, PMID:36701471
